EC 5.1.1.19: O-ureido-serine racemase

Class: Isomerases (EC 5.-.-.-) > Racemases and epimerases (EC 5.1.-.-) > Acting on amino acids and derivatives (EC 5.1.1.-)
Reaction catalysed:
- O-ureido-L-serine = O-ureido-D-serine
Rhea reactions: O-ureido-L-serine = O-ureido-D-serine (RHEA:36707)
Comments:
- The enzyme employs a two-base mechanism, with a thiolate-thiol pair in the active site.
- It participates in the biosynthetic pathway of D-cycloserine, an antibiotic substance produced by several Streptomyces species.

Swiss-Prot proteins (1 in 1 organisms):
- Streptomyces lavendulae: dcsC (D2Z026)
